MNXR157388: Fatty Acid Beta Oxidation (C22:5->C22:6), Mitochondrial

Reaction: FADH2 (MNXM1105762) + 2 H(+) (MNXM1) + 2,4,7,10,13,16-Docosahexenoyl Coenzyme A (MNXM744692) = (4Z,7Z,10Z,13Z,16Z)-docosapentaenoyl-CoA (MNXM1106061) + FAD (MNXM1364149)
Mass and charge balanced.
Compounds:
- FADH2 (MNXM1105762; chebi:58307), C27H33N9O15P2, charge -2, SMILES CC1=CC2=C(C=C1C)N(C[C@H](O)[C@H](O)[C@H](O)COP(=O)([O-])OP(=O)([O-])OC[C@H]1O[C@@H](N3C=NC4=C3N=CN=C4N)[C@H](O)[C@@H]1O)C1=C(N2)C(=O)NC(=O)N1
- H(+) (MNXM1; mnx:PROTON), H, charge 1, SMILES [H+]
- 2,4,7,10,13,16-Docosahexenoyl Coenzyme A (MNXM744692; biggM:docohexcoa), C43H62N7O17P3S, charge -4, SMILES CCCCC/C=C\C/C=C\C/C=C\C/C=C\C/C=C\C=C\C(=O)SCCNC(=O)CCNC(=O)C(O)C(C)(C)COP(=O)([O-])OP(=O)([O-])OC[C@H]1O[C@@H](N2C=NC3=C(N)N=CN=C32)[C@@H](O)[C@H]1OP(=O)([O-])[O-]
- (4Z,7Z,10Z,13Z,16Z)-docosapentaenoyl-CoA (MNXM1106061; chebi:76368), C43H64N7O17P3S, charge -4, SMILES CCCCC/C=C\C/C=C\C/C=C\C/C=C\C/C=C\CCC(=O)SCCNC(=O)CCNC(=O)[C@H](O)C(C)(C)COP(=O)([O-])OP(=O)([O-])OC[C@H]1O[C@@H](N2C=NC3=C2N=CN=C3N)[C@H](O)[C@@H]1OP(=O)([O-])[O-]
- FAD (MNXM1364149; chebi:57692), C27H33N9O15P2, charge 0, SMILES CC1=CC2=C(C=C1C)N(C[C@H](O)[C@H](O)[C@H](O)COP(=O)(O)OP(=O)(O)OC[C@H]1O[C@@H](N3C=NC4=C3N=CN=C4N)[C@H](O)[C@@H]1O)C1=NC(=O)NC(=O)C1=N2

The same reaction in each source database:
- BiGG FAOXC225C226m (Fatty Acid Beta Oxidation (C22:5->C22:6), Mitochondrial): Flavin adenine dinucleotide reduced + 2,4,7,10,13,16-Docosahexenoyl Coenzyme A = Flavin adenine dinucleotide oxidized + Docosa-4,7,10,13,16-pentaenoyl coenzyme A
